Curated chemical-gene interactions, Comparative Toxicogenomics Database
Organism: Sus scrofa

Interactions in context:
- [Heterocyclic Compounds results in decreased activity of NFE2L2 protein] inhibits the reaction [the compound inhibits the reaction [Zearalenone results in decreased expression of HMOX1 mRNA]] (PMID 35489465)
- [Heterocyclic Compounds results in decreased activity of NFE2L2 protein] inhibits the reaction [the compound inhibits the reaction [Zearalenone results in decreased expression of HMOX1 protein]] (PMID 35489465)
- the compound inhibits the reaction [Zearalenone results in decreased expression of HMOX1 mRNA] (PMID 35489465)
- the compound inhibits the reaction [Zearalenone results in decreased expression of HMOX1 protein] (PMID 35489465)
- [Heterocyclic Compounds results in decreased activity of NFE2L2 protein] inhibits the reaction [the compound inhibits the reaction [Zearalenone results in decreased expression of NFE2L2 mRNA]] (PMID 35489465, 35489465)
- [Heterocyclic Compounds results in decreased activity of NFE2L2 protein] inhibits the reaction [the compound inhibits the reaction [Zearalenone results in decreased expression of NFE2L2 protein]] (PMID 35489465)
- [Heterocyclic Compounds results in decreased activity of NFE2L2 protein] inhibits the reaction [the compound inhibits the reaction [Zearalenone results in decreased expression of NQO1 mRNA]] (PMID 35489465)
- [Heterocyclic Compounds results in decreased activity of NFE2L2 protein] inhibits the reaction [the compound inhibits the reaction [Zearalenone results in decreased expression of NQO1 protein]] (PMID 35489465)
- the compound inhibits the reaction [Zearalenone results in decreased expression of NFE2L2 mRNA] (PMID 35489465)
- the compound inhibits the reaction [Zearalenone results in decreased expression of NFE2L2 protein] (PMID 35489465)
- the compound inhibits the reaction [Zearalenone results in decreased expression of NQO1 mRNA] (PMID 35489465)
- the compound inhibits the reaction [Zearalenone results in decreased expression of NQO1 protein] (PMID 35489465)

Effects on cell and tissue processes:
- [Heterocyclic Compounds results in decreased activity of NFE2L2 protein] inhibits the reaction [the compound inhibits the reaction [Zearalenone results in decreased cell redox homeostasis]], in Testis, Cells, Cultured (PMID 35489465)
- [Heterocyclic Compounds results in decreased activity of NFE2L2 protein] inhibits the reaction [the compound inhibits the reaction [[Zearalenone results in decreased cell redox homeostasis] which results in decreased abundance of Antioxidants]], in Testis, Cells, Cultured (PMID 35489465)
- the compound inhibits the reaction [Zearalenone results in decreased cell redox homeostasis], in Testis, Cells, Cultured (PMID 35489465)
- the compound inhibits the reaction [[Zearalenone results in decreased cell redox homeostasis] which results in decreased abundance of Antioxidants], in Testis, Cells, Cultured (PMID 35489465)
- [Heterocyclic Compounds results in decreased activity of NFE2L2 protein] inhibits the reaction [the compound inhibits the reaction [Zearalenone results in increased positive regulation of apoptotic process]], in Testis, Cells, Cultured (PMID 35489465)
- the compound inhibits the reaction [Zearalenone results in increased positive regulation of apoptotic process], in Testis, Cells, Cultured (PMID 35489465)
- [Heterocyclic Compounds results in decreased activity of NFE2L2 protein] inhibits the reaction [the compound inhibits the reaction [Zearalenone results in increased positive regulation of cellular response to oxidative stress]], in Testis, Cells, Cultured (PMID 35489465)
- the compound inhibits the reaction [Zearalenone results in increased positive regulation of cellular response to oxidative stress], in Testis, Cells, Cultured (PMID 35489465)

Compound: Proanthocyanidins (MeSH D044945)
